Signaling by RAS GTPase mutants

Organism: Homo sapiens
Source: Reactome R-HSA-9753512

Part of: RAS GTPase cycle mutants

This pathway describes RAS mutants with decreased intrinsic GTPase activity that therefore support increased RAS pathway activity (reviewed in Prior et al, 2012; Pylayeva and Gupta, 2011, King et al, 2013; Cox and Der, 2010).
PMID: 21993244, 23443682, 22589270, 21686117

Steps:

Step 1: RAS GTPase mutants don't hydrolyze GTP
RAS is mutated in 25-30% of human cancers, with the majority of tumors carrying mutations at G12, G13 or Q61. Mutation at these sites interferes with the intrinsic and GAP-mediated hydrolysis of GTP, allowing the GTP bound form to persist and promote constitutive signaling (reviewed in Prior et al, 2012; Pylayeva and Gupta, 2011, King et al, 2013; Cox and Der, 2010). RAS GAP proteins interact with RAS by inserting an arginine finger into the RAS active site to promote positioning of the catalytic Q61 residue, stimulating the low intrinsic GTPase activity by several orders of magnitude (Ahmadian et al, 2003; Ahmadian et al, 1997; reviewed in Bos et al, 2007). Mutation of the catalytic Q61 disrupts coordination of a water molecule that is required for nucleophilic attack on the gamma phosphate of GTP, while G12 and G13 mutations abrogate interactions with RAS GAP proteins that are required for proper positioning of the Q61 residue (Trahey et al, 1987; Scheidig et al, 1999; Buhrman et al, 2010; Scheffzek et al,1997).
In addition to somatic mutations in cancer, RAS is also subject to germline mutations that lead to a group of developmental disorders collectively known as RASopathies (reviewed in Rauen, 2013; Tidyman and Rauen, 2009). Like their oncogenic counterparts, these RAS mutants show defective GTP hydrolysis and constitutive signaling (Schubbert et al, 2006; Schubbert et al, 2007).
Failed reaction: it does not take place, and no products form. Normal inputs: RAS GTPase mutants:GTP
Compartment: plasma membrane
Where:
  RAS GTPase mutants:GTP = complex of GTP, RAS GTPase mutants
  RAS GTPase mutants = any of KRAS G12A, KRAS G12D, KRAS G12R, KRAS G12V, KRAS G12C, KRAS G13D, KRAS P34L, KRAS P34R, KRAS Q61H, NRAS G12D, NRAS G12S, NRAS G13D, NRAS Q61K, NRAS Q61R, HRAS G12V, HRAS G12S, HRAS G13R, HRAS Q61L, HRAS Q61R, HRAS Q61K, KRAS V14I, KRAS T58I, KRAS D153V, NRAS Q61L, KRAS G12S, KRAS G13A, KRAS G13C, KRAS G13R, KRAS G13S, KRAS G13V, KRAS K5N, KRAS Q61K, KRAS Q61R, KRAS Q61L, NRAS G12A, NRAS G12C, NRAS G12R, NRAS G12V, NRAS G13C, NRAS G13R, NRAS G13V, NRAS Q61H, NRAS Q61P
PMID: 19467855, 10574788, 16474405, 17875937, 12787671, 22589270, 9219684, 20194776, 21993244, 23875798, 9302992, 17540168, 2821624, 23443682, 21686117
Leads on, in another pathway, to: RAS mutants bind inactive RAF (in Signaling downstream of RAS mutants)

Members (3): HRAS, KRAS, NRAS